Reaction: 3'-phosphoadenylyl sulfate:2-aminoacrylate C-sulfotransferase
KEGG reaction R08699

## Equation
Dehydroalanine + 3'-Phosphoadenylyl sulfate <=> L-Cysteate + Adenosine 3',5'-bisphosphate

## Compounds
- 3'-Phosphoadenylyl sulfate (C00053, C10H15N5O13P2S)
- Adenosine 3',5'-bisphosphate (C00054, C10H15N5O10P2)
- L-Cysteate (C00506, C3H7NO5S)
- Dehydroalanine (C02218, C3H5NO2)

## Substrate-product pairs
- 3'-Phosphoadenylyl sulfate / Adenosine 3',5'-bisphosphate (RC00007)
- L-Cysteate / Dehydroalanine (RC01020)

## Pathways
- Cysteine and methionine metabolism (map00270)
- Metabolic pathways (map01100)

## Comment
- incomplete reaction (unidentified donor)
- following after R00590
